hp26695 (BioModels MODEL2404260001): Citrate cycle (TCA cycle)
Organism: an unnamed organism
2 reactions and 2 genes.
The model assigns no subsystems; reactions are grouped by the KEGG pathway of their KEGG reaction, so a group may be only a fragment of its pathway.

1. Citrate synthase, EC 2.3.3.1, 2.3.3.16, 2.3.3.3, 4.1.3.7
   Acetyl-CoA + Oxaloacetate + H2O <=> Citrate + CoA + H+  (cytosol)
   Genes: gltA
   KEGG R00351

2. Fumarase, EC 4.2.1.2
   Fumarate + H2O <=> L-Malate  (cytosol)
   Genes: fumC
   KEGG R01082

Genes: gltA, fumC